Pathway figure: Kv10.1 Channel: A Promising Target in Cancer
Paper: The Kv10.1 Channel: A Promising Target in Cancer. Enoch Luis, et al. Int J Mol Sci. 2022 Aug;23(15):8458. PMC9369319, F4

Caption: Schematic representation of Kv10.1 regulation in cancer. Kv10.1 is an ion channel permeable to K+ (green spheres) mainly localized in the plasma membrane, but also is found in subcellular structures. The crystal structure of the Kv10.1 channel is embedded in the plasma membrane, with the transmembrane region in red and the intracellular N- and C-termini represented in purple and green, respectively. The figure in the upper left corner represents a Kv10.1 subunit; transmembrane segments (S1–S6) are represented in red, the N-termini PAS domain in blue, the C-linker in green, the cNBDH in orange, and the 3 CaMBD in olive. A functional channel is assembled as a tetramer. Kv10.1 has been described as an oncogenic channel, exerting its effects through different hypothesized mechanisms. The canonical function of Kv10.1 consists of efflux K+ and hyperpolarized membrane potential. The membrane hyperpolarization increases the driving force for Ca2+, promoting the signal pathways involved in cell division. Kv10.1 expression is under the control of p53 and pRb; when p53 and pRb are down-regulated in cancer, an increase of E2F1 occurs, which triggers Kv10.1 expression. During the cell cycle, Kv10.1 is expressed during the G2/M transition. Alterations in the p53 and pRb pathways consequently affect the Kv10.1 levels, e.g., the oncoproteins E6 and E7 of the HPV reduce the expression of p53 and pRb, respectively. Other factors influencing Kv10.1 expression include hormones, miRNAs, epigenetic modifications, and components of the tumor microenvironment (e.g., collagen). Collagen 1 can activate the DDR1 pathway, increasing the ERK1/2 phosphorylation, which increases the Kv10.1 and ORAI1 levels in the plasma membrane. ERK1/2 phosphorylation, Kv10.1, and ORAI1 increased cell survival. Kv10.1 expression is also associated with angiogenesis through upregulation of the HIF-1α activity, increasing VEGF release. In addition, cells over-expressing Kv10.1 channels seem more resistant to cancer drug treatments and radiotherapy; however, the molecular mechanisms implicated in these resistant phenotypes are not completely understood.
